Recon3D: CoA catabolism
Organism: Homo sapiens
4 reactions and 7 genes.

1. Lysosomal acid phosphorylase (CoA)
   CoA + H2O -> Dephospho-CoA + Phosphate  (lysosome)
   Genes: ACP2 or ACP3 or ACP6 or ACP5

2. Lysosomal Acid Phosphorylase (CoA)
   CoA + H2O -> Dephospho-CoA + Phosphate  (extracellular space)

3. Phosphatase (pan4p), EC 3.1.3.-
   H2O + Pantetheine 4'-phosphate -> Phosphate + Pantetheine  (cytosol)

4. Hydrolase Class   RXN R02973, EC 3.5.1.92
   H2O + Pantetheine -> Cysteamine + (R)-Pantothenate  (cytosol)
   Genes: (VNN1 and VNN2 and VNN3P) or (VNN1 and VNN2 and VNN3P) or (VNN1 and VNN2 and VNN3P) or (VNN1 and VNN3P and VNN2) or (VNN2 and VNN1 and VNN3P) or (VNN1 and VNN3P and VNN2)